Ortholog: SARS coronavirus non-structural protein 9
KEGG ortholog K25019
Symbol: nsp9

## Pathways
  Viral genome structure (map03230)
  Viral replication (map03240)
  Virion - Coronavirus (map03262)
  Coronavirus disease - COVID-19 (map05171)

## Functional classification
  KEGG Orthology (KO) > Brite Hierarchies > Viral protein families > Viral proteins
  Viral proteins > +ssRNA viruses > Coronavirus

## References
  Yoshimoto FK. The Proteins of Severe Acute Respiratory Syndrome Coronavirus-2 (SARS CoV-2 or n-COV19), the Cause of COVID-19. Protein J 39:198-216 (2020) doi:10.1007/s10930-020-09901-4
